Pathway figure: General overview of BDNF and GDNF signaling mechanisms
Paper: Role of BDNF and GDNF in drug reward and relapse: a review. Udi E. Ghitza, et al. Neurosci Biobehav Rev. ;35(2):157-171. PMC2891859, F1
Candidate Homo sapiens genes, from OCR of the figure and alias matching: BDNF, GDNF, GFRA1, RET, FYN, RHO, BCL2

Caption: General overview of BDNF and GDNF signaling mechanisms. GDNF binds to GFRα1 and activates Ret tyrosine kinase receptor. Alternatively, GDNF can activate the neural adhesion molecule (NCAM) signaling pathway. BDNF physiological effects are mediated through the signaling cascades of the trkB and the p75 neurotrophin receptor.
